Involvement of DNA-PKcs in the Type I IFN Response to CpG-ODNs in Conventional Dendritic Cells in TLR9-Dependent or -Independent Manners
Involvement of DNA-PKcs in the Type I IFN Response to CpG-ODNs in Conventional Dendritic Cells in TLR9-Dependent or -Independent Manners. Chi Ma, et al. PLoS One. 2015;10(3):e0121371. PMC4374755, Fig 7

(A) DNA-PKcs and TLR9 are involved in activation of Akt and mTORC1 by CpG-ODN. In response to CpG-ODN, DNA-PKcs associates with Akt, leading to its phosphorylation and activation of downstream event mTORC1, which phosphorylates S6K, which in turn phosphorylates S6. S6K may involve expression of IFNα/β induced by CpG-ODN. Also, CpG-ODN binds and activates TLR9, which in turn recruits MyD88 and IRAK4 leading to activation of Akt and mTORC1. (B) DNA-PKcs and TLR9 are important for the IFNα/β response to CpG-ODN. In response to CpG-ODN, DNA-PKcs associates with TRAF3 and activates IRAK1, leading to activation of IKKα and subsequent secretion of IFNα/β, which activate Stat1. Also, in response to CpG-ODN, TLR9 recruits MyD88, which in turn recruits and activates TRAF3 and IRAK4. Activated IRAK4 phosphorylates IRAK1, which then recruits TRAF6 and phosphorylates IKKα, leading to expression of IFNα/β and phosphorylation of Stat1.

Automatic matches of the figure's words to Homo sapiens gene names (unchecked): TLR9, TRAF3, TRAF6, STAT1, IRAK4, MYD88
